EC 2.6.1.31, pyridoxamine---oxaloacetate transaminase (SABIO-RK enzyme)
Other names: pyridoxamine:oxaloacetate aminotransferase
Class: Transferases > Transferring nitrogenous groups > Transaminases (aminotransferases)

Reactions measured:
- Oxaloacetate + Pyridoxamine <-> L-Aspartate + Pyridoxal
- 2-Oxoglutarate + Pyridoxamine <-> D-Glutamate + Pyridoxal